Organism: Gluconobacter oxydans (strain 621H) (Gluconobacter suboxydans)

Sub-pathway: GMP from guanine
Step 1 of 1: Xanthine-guanine phosphoribosyltransferase, gene gpt (GOX0174), UniProt Q5FUI1, EC 2.4.2.-, 2.4.2.22
  guanine + 5-phospho-alpha-D-ribose 1-diphosphate => GMP + diphosphate [RHEA:25424]
  xanthine + 5-phospho-alpha-D-ribose 1-diphosphate => XMP + diphosphate [RHEA:10800]
  hypoxanthine + 5-phospho-alpha-D-ribose 1-diphosphate => IMP + diphosphate [RHEA:17973]
  Cofactors: Mg(2+)
  Location: Cell inner membrane; Peripheral membrane protein
  Evidence for the pathway: by sequence model

Pathway: GMP biosynthesis via salvage pathway (purine metabolism) in Gluconobacter oxydans (strain 621H) (Gluconobacter suboxydans).
